sulfite oxidation IV

Organism: Homo sapiens
Source: HumanCyc 17.1

Identifier: PWY-5326
Pathway class: Sulfite Oxidation
Evidence: computational, experimental
References: PMID 15653809, 16407262, 11598126, 956383, 16307306

Summary:
Sulfite is generated endogenously by the metabolism of sulfur-containing amino acids such as methionine and cysteine. In addition, sulfite is formed from sulfur dioxide, an environmental pollutant, and is provided exogenously, either as a constituent of certain fruits, or as a preservative in dried fruits, vegetables and wine [PMID 8586770]. Sulfite oxidase (EC 1.8.3.1) is a metallohemoprotein with molybdenum and protoheme as prosthetic groups mainly found in eukaryotes. The enzyme is located in the mitochondrial intermembrane space, and is active mostly in the liver, where it catalyzes the oxidation of sulfite to sulfate. This oxidation is the terminal reaction in the oxidative degradation of the sulfur-containing amino acids cysteine and methionine (see superpathway of L-methionine salvage and degradation). The enzyme has been isolated from different sources and exists as a homodimer of molecular weight in the range 101-110 kDa. Each subunit can be proteolytically cleaved into two domains [PMID 14956], the smaller of which contains a b5 cytochrome, while the larger harbors a molybdenum cofactor [PMID 9242907]. Sulfite oxidase deficiency is a lethal genetic disease that results from defects either in the genes encoding proteins involved in molybdenum cofactor biosynthesis or in the sulfite oxidase gene itself [PMID 16048997]. In vertebrates the role of sulfite oxidation lays in the detoxification of sulfite derived from the decomposition of sulfur-containing amino acids. Sulfite oxidase (SO) is found in the mitochondria. It has been demonstrated that the reaction catalyzed by sulfite oxidase involves the conversion of molecular oxygen into hydrogen peroxide.

Steps:
1. H2O + sulfite + oxygen => hydrogen peroxide + sulfate (EC 1.8.3.1; SULFITE-OXIDASE-RXN)
   enzyme: Sulfite oxidase, mitochondrial, encoded by SUOX; located in mitochondrion
   enzyme: sulfite oxidase, encoded by SUOX; cofactors: Mo2+, heme d, heme; evidence: experimental, PMID 956383. Note: Sulfite oxidase (EC 1.8.3.1) is a metallohemoprotein with molybdenum and protoheme as prosthetic groups. The enzyme is located in the mitochondrial intermembrane space, and is active mostly in the liver, where it catalyzes the oxidation of sulfite to sulfate. The human enzyme is a homodimer made of two subunits of 61.1 kDa [PMID 956383]. Each subunit can be proteolytically cleaved into two domains, the smaller of which contains a b5 cytochrome, while the larger harbors a molybdenum cofactor [PMID 14956].

Genes (1): SUOX
